PAIP1: pathway-derived functional interactions
Reactome functional interaction network. Organism: Homo sapiens.

PAIP1 is acted on by [catalysis, same complex, shared input] CNOT1, CNOT10, CNOT11, CNOT2, CNOT3, CNOT4, CNOT6, CNOT6L, CNOT7, CNOT9, TNKS1BP1.
PAIP1 is acted on by [catalysis] CNOT8, PAN2, PAN3, PARN, TUT4, TUT7.
PAIP1 is functionally linked, without direction, to [same complex, shared input] BTG4, DIS3L2, PABPN1, PABPN1L.
PAIP1 is functionally linked, without direction, to [same complex] EIF4A1, EIF4A2, EIF4A3, EIF4B, EIF4E, EIF4G1, PABPC1.